Schematic diagram of the effect of the YQHX formula on the renal tubular cell damage induced by adenine
Yiqihuoxue Formula Activates Autophagy and Offers Renoprotection in a Rat Model of Adenine-Induced Kidney Disease. Chen Hui Xia, et al. Evid Based Complement Alternat Med. 2019;2019:3423981. PMC6948341, F7

Schematic diagram of the effect of the YQHX formula on the renal tubular cell damage induced by adenine. Adenine feeding induced a series of injury factors, including oxidative stress, inflammation response, cellular hypoxia, and DNA damage, which further caused cell apoptosis by eventually activating caspase-3 and induced cell fibrosis by initiating the TGF-β signaling pathway. TGF-β signaling contributes to the phenotypic conversion program of the epithelial-mesenchymal transition (EMT) by gaining mesenchymal features (including α-smooth muscle actin, interstitial matrix components type I collagen, and fibronectin). The effective components of the YQHX formula ameliorated the cell apoptosis by upregulating the Bcl-2 expression and sequentially reducing the caspase-3 expression. Meanwhile, the YQHX formula activated the autophagy pathway by increasing the levels of Beclin-1, ATG-5, and LC3-II, thereby degrading the substrate p62, misfolded proteins, and injured cell organelles. Mature TGF-β induced by injury factors was reduced by the autophagy pathway.

Automatic matches of the figure's words to Homo sapiens gene names (unchecked): TGFB1, TGFB2, TGFB3
